alvocidib
Homo sapiens, Comparative Toxicogenomics Database, MeSH C077990

Alvocidib results in decreased expression of protein:
- BCL2L1, BIRC3, BIRC5, CCNB1, CCND1 (PMID 12517783)
- BAG1, BCL2, MCL1, XIAP (PMID 10887097)
- CCNE1, CDKN1A (PMID 15014036)
- RB1, RBL1 (PMID 9829756)
- CFLAR (PMID 16951203)
- MDM2 (PMID 12589031)
- TP53 (PMID 9808574)

Alvocidib results in decreased expression of mRNA:
- BCL2L1, BIRC3, BIRC5, MCL1, XIAP (PMID 12517783)
- E2F1, HMGA1, POLR2A, STAT3, VEGFA (PMID 21239698)
- BAG1, BCL2 (PMID 15972445)
- KIT (PMID 16740725)
- MDM2 (PMID 12589031)

Alvocidib results in increased cleavage of protein:
- CDKN1A, CDKN1B (PMID 10537362)
- BID (PMID 11464216)
- CASP3 (PMID 12517783)
- CASP8 (PMID 10896673)
- PARP1 (PMID 12170773)

Alvocidib results in increased expression of protein:
- BAX, CDKN1B (PMID 12589031)
- CDKN1A (PMID 15180955)
- E2F1 (PMID 12533675)
- TP53 (PMID 10537362)

Alvocidib results in decreased activity of protein:
- CDK1, CDK2, CDK4 (PMID 12517783)
- CCND1, PCNA (PMID 10441105)

Alvocidib affects the localization of protein:
- BAX, DIABLO, HTRA2 (PMID 12517783)
- CYCS (PMID 12170773)

Alvocidib results in increased expression of:
- TNFRSF10A, TNFRSF10B, TNFSF10 (PMID 16820931)
- BCL2 (PMID 10995888)

Alvocidib results in decreased expression of:
- BCL2L1, BIRC5, CFLAR (PMID 16820931)

Alvocidib results in decreased expression of protein modified form:
- CDK1, CDK2, RB1 (PMID 16905211)

Alvocidib affects the expression of protein:
- CDKN1A (PMID 10537362)
- H2AX (PMID 15078984)
- MCL1 (PMID 12429644)

Alvocidib results in decreased phosphorylation of protein:
- KIT (PMID 16740725)
- POLR2A (PMID 15039284)
- RB1 (PMID 15180955)

Alvocidib affects the cleavage of protein:
- CASP3, CASP9 (PMID 10896673)

Alvocidib results in increased activity of protein:
- CASP3 (PMID 11482875)
- CASP9 (PMID 12170773)

Alvocidib affects the expression of mRNA:
- CFLAR (PMID 16951203)
- MCL1 (PMID 12429644)

Alvocidib results in decreased expression of protein alternative form:
- BAG1 (PMID 15972445)

Alvocidib results in decreased expression of promoter:
- KIT (PMID 16740725)

Alvocidib results in increased expression of protein modified form:
- NFKBIA (PMID 15039284)

Alvocidib results in decreased activity of protein modified form:
- RB1 (PMID 10441105)

Alvocidib analog results in decreased activity of protein:
- TGFB1 (PMID 31652400)

Alvocidib results in increased susceptibility to:
- TNFSF10 (PMID 16951203)

Interactions in context:
- [alvocidib co-treated with Bortezomib co-treated with ABL1 protein] results in decreased phosphorylation of LYN protein (PMID 15039284)
- [alvocidib co-treated with Bortezomib co-treated with ABL1] results in decreased phosphorylation of CRKL protein (PMID 15039284)
- [alvocidib co-treated with Bortezomib] results in decreased expression of ABL1 protein (PMID 15039284)
- [alvocidib co-treated with Bortezomib] results in decreased expression of AKT1 protein modified form (PMID 15039284)
- [Imatinib Mesylate co-treated with alvocidib] results in decreased expression of BAD protein (PMID 12231544)
- [alvocidib co-treated with ethyl 2-amino-6-bromo-4-(1-cyano-2-ethoxy-2-oxoethyl)-4H-chromene-3-carboxylate] affects the localization of BAX protein (PMID 15634644)
- [alvocidib co-treated with Gemcitabine] results in increased expression of BAX protein (PMID 15770523)
- [alvocidib co-treated with TNFSF10 protein] results in increased localization of BAX protein (PMID 16951203)
- Epothilones promotes the reaction [alvocidib affects the localization of BAX protein] (PMID 12517783)
- [alvocidib co-treated with Gemcitabine] results in decreased expression of BCL2 protein (PMID 15770523)
- BCL2 protein mutant form inhibits the reaction [alvocidib affects the localization of CYCS protein] (PMID 12170773)
- BCL2 protein mutant form inhibits the reaction [alvocidib results in increased activity of CASP3 protein] (PMID 12170773)
- BCL2 protein mutant form inhibits the reaction [alvocidib results in increased activity of CASP9 protein] (PMID 12170773)
- BCL2 protein mutant form inhibits the reaction [alvocidib results in increased cleavage of BID protein] (PMID 12170773)
- BCL2 protein mutant form inhibits the reaction [alvocidib results in increased cleavage of PARP1 protein] (PMID 12170773)
- BCL2 protein mutant form results in decreased susceptibility to alvocidib (PMID 12170773)
- BCL2 protein results in decreased susceptibility to alvocidib (PMID 12517783)
- BCL2 protein results in decreased susceptibility to [alvocidib co-treated with Epothilones] (PMID 12517783)
- [alvocidib co-treated with Bortezomib] results in decreased expression of BCL2L1 protein (PMID 15039284)
- [alvocidib co-treated with ethyl 2-amino-6-bromo-4-(1-cyano-2-ethoxy-2-oxoethyl)-4H-chromene-3-carboxylate] results in decreased expression of BCL2L1 protein (PMID 15634644)
- Epothilones promotes the reaction [alvocidib results in decreased expression of BCL2L1 mRNA] (PMID 12517783)
- Epothilones promotes the reaction [alvocidib results in decreased expression of BCL2L1 protein] (PMID 12517783)
- [alvocidib co-treated with ethyl 2-amino-6-bromo-4-(1-cyano-2-ethoxy-2-oxoethyl)-4H-chromene-3-carboxylate] results in increased cleavage of BID protein (PMID 15634644)
- [alvocidib co-treated with TNFSF10 protein] results in decreased expression of BID protein (PMID 16951203)
- Boc-D-FMK inhibits the reaction [alvocidib results in increased cleavage of BID protein] (PMID 11464216)
- [Imatinib Mesylate co-treated with alvocidib] results in increased activity of BID protein (PMID 12231544)
- Epothilones promotes the reaction [alvocidib results in decreased expression of BIRC3 mRNA] (PMID 12517783)
- Epothilones promotes the reaction [alvocidib results in decreased expression of BIRC3 protein] (PMID 12517783)
- [alvocidib co-treated with 7-hydroxystaurosporine] results in decreased expression of BIRC5 protein (PMID 16012789)
- [alvocidib co-treated with PBOX-6] results in decreased expression of BIRC5 protein (PMID 20206141)
- alvocidib inhibits the reaction [Doxorubicin results in increased expression of and results in increased phosphorylation of BIRC5 protein] (PMID 12517802)
- alvocidib results in decreased phosphorylation of and results in decreased expression of BIRC5 protein (PMID 12517802)
- alvocidib affects the cleavage of and results in increased activity of CASP3 protein (PMID 9808574)
- [alvocidib co-treated with 7-hydroxystaurosporine] results in increased activity of CASP3 protein (PMID 16012789)
- [alvocidib co-treated with ethyl 2-amino-6-bromo-4-(1-cyano-2-ethoxy-2-oxoethyl)-4H-chromene-3-carboxylate] results in increased cleavage of CASP3 protein (PMID 15634644)
- [alvocidib co-treated with Gemcitabine] results in increased cleavage of CASP3 protein (PMID 15770523)
- alvocidib promotes the reaction [Paclitaxel results in increased activity of CASP3 protein] (PMID 10430095)
- alvocidib promotes the reaction [romidepsin results in increased activity of CASP3 protein] (PMID 15014036)
- alvocidib results in increased cleavage of and results in increased activity of CASP3 protein (PMID 12589031, 14555534)
- Boc-D-FMK inhibits the reaction [alvocidib results in increased cleavage of and results in increased activity of CASP3 protein] (PMID 14555534)
- [Imatinib Mesylate co-treated with alvocidib] results in increased activity of CASP3 protein (PMID 12231544)
- [Irinotecan co-treated with alvocidib] results in increased activity of CASP3 protein (PMID 11751522)
- [alvocidib co-treated with 7-hydroxystaurosporine] results in increased cleavage of CASP8 protein (PMID 16012789)
- [alvocidib co-treated with ethyl 2-amino-6-bromo-4-(1-cyano-2-ethoxy-2-oxoethyl)-4H-chromene-3-carboxylate] results in increased cleavage of CASP8 protein (PMID 15634644)
- [alvocidib co-treated with TNFSF10 protein] results in increased cleavage of and results in increased activity of CASP8 protein (PMID 16951203)
- [Imatinib Mesylate co-treated with alvocidib] results in increased activity of CASP8 protein (PMID 12231544)
- [alvocidib co-treated with ethyl 2-amino-6-bromo-4-(1-cyano-2-ethoxy-2-oxoethyl)-4H-chromene-3-carboxylate] results in increased cleavage of CASP9 protein (PMID 15634644)
- alvocidib results in decreased expression of and results in decreased activity of CCNA2 protein (PMID 16731754)
- [alvocidib co-treated with PBOX-6] results in decreased expression of CCNB1 protein (PMID 20206141)
- alvocidib inhibits the reaction [Paclitaxel results in increased expression of CCNB1 protein] (PMID 10430095)
- alvocidib results in decreased expression of and results in decreased activity of CCNB1 protein (PMID 16731754)
- [alvocidib co-treated with ethyl 2-amino-6-bromo-4-(1-cyano-2-ethoxy-2-oxoethyl)-4H-chromene-3-carboxylate] results in decreased expression of CCND1 protein (PMID 15634644)
- [alvocidib co-treated with PBOX-6] results in decreased activity of CDK1 protein (PMID 20206141)
- alvocidib binds to and results in decreased activity of CDK2 protein (PMID 24102143)
- alvocidib inhibits the reaction [Paclitaxel results in increased activity of CDK2 protein] (PMID 10430095)
- alvocidib binds to and results in decreased activity of CDK4 protein (PMID 24102143)
- alvocidib binds to and results in decreased activity of CDK9 protein (PMID 24102143)
- [alvocidib co-treated with Gemcitabine] results in increased expression of CDKN1A protein (PMID 15770523)
- alvocidib inhibits the reaction [romidepsin results in increased expression of CDKN1A promoter] (PMID 15014036)
- alvocidib inhibits the reaction [romidepsin results in increased expression of CDKN1A protein] (PMID 15014036)
- Phorbol 12,13-Dibutyrate inhibits the reaction [alvocidib inhibits the reaction [romidepsin results in increased expression of CDKN1A protein]] (PMID 15014036)
- [alvocidib results in increased expression of TP53 protein] which results in increased expression of CDKN1B protein (PMID 12589031)
- benzyloxycarbonylleucyl-leucyl-leucine aldehyde inhibits the reaction [alvocidib results in decreased expression of CFLAR protein] (PMID 16951203)
- [alvocidib co-treated with ethyl 2-amino-6-bromo-4-(1-cyano-2-ethoxy-2-oxoethyl)-4H-chromene-3-carboxylate] affects the localization of CYCS protein (PMID 15634644)
- alvocidib inhibits the reaction [Benzo(a)pyrene results in increased expression of CYP1A1 protein] (PMID 37515497)
- [alvocidib co-treated with Bortezomib] results in increased secretion of DIABLO protein (PMID 15039284)
- [alvocidib co-treated with ethyl 2-amino-6-bromo-4-(1-cyano-2-ethoxy-2-oxoethyl)-4H-chromene-3-carboxylate] affects the localization of DIABLO protein (PMID 15634644)
- [Imatinib Mesylate co-treated with alvocidib] results in increased secretion of DIABLO protein (PMID 12231544)
- E2F1 results in increased susceptibility to alvocidib (PMID 12533675)
- alvocidib inhibits the reaction [Benzo(a)pyrene results in increased expression of H2AX protein] (PMID 37515497)
- [Imatinib Mesylate co-treated with alvocidib] results in increased activity of JUN protein (PMID 12231544)
- alvocidib promotes the reaction [Bortezomib results in increased phosphorylation of and results in increased activity of MAP2K4 protein] (PMID 15039284)
- alvocidib inhibits the reaction [Bortezomib results in increased expression of MAPK1 protein modified form] (PMID 15039284)
- alvocidib results in decreased activity of and results in decreased phosphorylation of MAPK1 protein (PMID 15014036)
- [alvocidib co-treated with ethyl 2-amino-6-bromo-4-(1-cyano-2-ethoxy-2-oxoethyl)-4H-chromene-3-carboxylate] results in increased phosphorylation of and results in increased activity of MAPK14 protein (PMID 15634644)
- alvocidib inhibits the reaction [Bortezomib results in increased expression of MAPK3 protein modified form] (PMID 15039284)
- alvocidib results in decreased activity of and results in decreased phosphorylation of MAPK3 protein (PMID 15014036)
- [alvocidib co-treated with ethyl 2-amino-6-bromo-4-(1-cyano-2-ethoxy-2-oxoethyl)-4H-chromene-3-carboxylate] results in increased phosphorylation of and results in increased activity of MAPK8 protein (PMID 15634644)
- alvocidib promotes the reaction [Bortezomib results in increased phosphorylation of and results in increased activity of MAPK8 protein] (PMID 15039284)
- [alvocidib co-treated with ethyl 2-amino-6-bromo-4-(1-cyano-2-ethoxy-2-oxoethyl)-4H-chromene-3-carboxylate] results in decreased expression of MCL1 protein (PMID 15634644)
- Epothilones promotes the reaction [alvocidib results in decreased expression of MCL1 mRNA] (PMID 12517783)
- Epothilones promotes the reaction [alvocidib results in decreased expression of MCL1 protein] (PMID 12517783)
- [Imatinib Mesylate co-treated with alvocidib] results in decreased expression of MCL1 protein (PMID 12231544)
- MCL1 results in decreased susceptibility to alvocidib (PMID 12429644, 12533675)
- alvocidib promotes the reaction [Bortezomib results in increased expression of NFKBIA protein modified form] (PMID 15039284)
- Bortezomib promotes the reaction [alvocidib results in increased expression of NFKBIA protein modified form] (PMID 15039284)
- alvocidib inhibits the reaction [pregna-4,17-diene-3,16-dione results in decreased activity of NR1H4 protein] (PMID 25257666)
- [alvocidib co-treated with 7-hydroxystaurosporine] results in increased cleavage of PARP1 protein (PMID 16012789)
- [alvocidib co-treated with Bortezomib] results in increased cleavage of PARP1 protein (PMID 15039284)
- [alvocidib co-treated with ethyl 2-amino-6-bromo-4-(1-cyano-2-ethoxy-2-oxoethyl)-4H-chromene-3-carboxylate] results in increased cleavage of PARP1 protein (PMID 15634644)
- [alvocidib co-treated with Gemcitabine] results in increased cleavage of PARP1 protein (PMID 15770523)
- alvocidib promotes the reaction [Paclitaxel results in increased cleavage of PARP1 protein] (PMID 10430095)
- Bortezomib promotes the reaction [alvocidib results in decreased phosphorylation of POLR2A protein] (PMID 15039284)
- PYGB protein binds to alvocidib (PMID 11368340)
- PYGL protein binds to alvocidib (PMID 11368340)
- [Docetaxel co-treated with alvocidib] results in decreased phosphorylation of and results in decreased expression of RB1 protein (PMID 15297405)
- RB1 results in decreased susceptibility to alvocidib (PMID 9829756)
- [alvocidib co-treated with Bortezomib] results in decreased phosphorylation of and results in decreased activity of STAT3 protein (PMID 15039284)
- [Docetaxel co-treated with alvocidib] results in increased expression of TP53 protein (PMID 15297405)
- Epothilones promotes the reaction [alvocidib results in decreased expression of XIAP mRNA] (PMID 12517783)
- Epothilones promotes the reaction [alvocidib results in decreased expression of XIAP protein] (PMID 12517783)
- [Irinotecan co-treated with alvocidib] results in increased cleavage of XIAP protein (PMID 11751522)

Effects on cell and tissue processes:
- alvocidib results in increased apoptotic DNA fragmentation, in Umbilical Veins, Endothelium, Cell Line (PMID 9639406)
- alvocidib results in increased apoptotic DNA fragmentation, in B-Lymphocytes, Tumor Cells, Cultured (PMID 10887097)
- alvocidib results in increased apoptotic DNA fragmentation, in Prostate, Cell Line, Tumor (PMID 10995888)
- alvocidib results in increased apoptotic DNA fragmentation, in Brain, Neuroglia, Cell Line, Tumor (PMID 12589031)
- alvocidib results in increased apoptotic DNA fragmentation, in HL-60 Cells (PMID 12589031)
- alvocidib results in increased apoptotic DNA fragmentation, in Lung, Cell Line, Tumor (PMID 10537362, 14555534)
- alvocidib results in increased apoptotic DNA fragmentation, in B-Lymphocytes, Cell Line, Tumor (PMID 9427698)
- alvocidib results in increased apoptotic DNA fragmentation, in Mouth, Keratinocytes, Cell Line, Tumor (PMID 9802881)
- Acetylcysteine inhibits the reaction [alvocidib results in increased apoptotic process], in U937 Cells (PMID 11464216)
- [alvocidib co-treated with Bortezomib] results in increased apoptotic process, in K562 Cells (PMID 15039284)
- [alvocidib co-treated with Bortezomib] results in increased apoptotic process, in Blood, Cell Line, Tumor (PMID 15039284)
- [alvocidib co-treated with Bortezomib] results in increased apoptotic process, in U937 Cells (PMID 15039284)
- [alvocidib co-treated with Bortezomib] results in increased apoptotic process, in HL-60 Cells (PMID 15039284)
- [alvocidib co-treated with Bortezomib] results in increased apoptotic process, in Jurkat Cells (PMID 15039284)
- [alvocidib co-treated with Bortezomib] results in increased apoptotic process, in B-Lymphocytes, Cell Line, Tumor (PMID 15039284)
- [alvocidib co-treated with Bortezomib] results in increased apoptotic process, in T-Lymphocytes, Cell Line, Tumor (PMID 15039284)
- [alvocidib co-treated with E2F1 mutant form] results in decreased apoptotic process, in Lung, Cell Line, Tumor (PMID 12533675)
- [alvocidib co-treated with TNFSF10 protein] results in increased apoptotic process, in Breast, Cell Line, Tumor (PMID 16951203)
- alvocidib promotes the reaction [4-acetoxy-5-(1-(naphthyl))naphtho(2,3-b)pyrrolo(2,1-d)(1,4)oxazepine results in increased apoptotic process], in K562 Cells (PMID 20206141)
- alvocidib promotes the reaction [4-acetoxy-5-(1-(naphthyl))naphtho(2,3-b)pyrrolo(2,1-d)(1,4)oxazepine results in increased apoptotic process], in Blood, Cell Line, Tumor (PMID 20206141)
- alvocidib promotes the reaction [Docetaxel results in increased apoptotic process], in Prostate, Cell Line, Tumor (PMID 16731754)
- alvocidib promotes the reaction [(+)-JQ1 compound results in increased apoptotic process], in Bone and Bones, Tumor Cells, Cultured (PMID 25944566)
- alvocidib promotes the reaction [Mitomycin results in increased apoptotic process], in Stomach, Cell Line, Tumor (PMID 9815832)
- alvocidib promotes the reaction [Mitomycin results in increased apoptotic process], in Breast, Cell Line, Tumor (PMID 9815832)
- alvocidib promotes the reaction [Paclitaxel results in increased apoptotic process], in Stomach, Tumor Cells, Cultured (PMID 10430095)
- alvocidib promotes the reaction [Paclitaxel results in increased apoptotic process], in Breast, Tumor Cells, Cultured (PMID 10430095)
- alvocidib promotes the reaction [PBOX-6 results in increased apoptotic process], in K562 Cells (PMID 20206141)
- alvocidib promotes the reaction [PBOX-6 results in increased apoptotic process], in Blood, Cell Line, Tumor (PMID 20206141)
- alvocidib promotes the reaction [romidepsin results in increased apoptotic process], in Epithelium, Cell Line, Tumor (PMID 15014036)
- alvocidib promotes the reaction [TNFSF10 results in increased apoptotic process], in Hep G2 Cells (PMID 16820931)
- alvocidib promotes the reaction [TNFSF10 results in increased apoptotic process], in Hepatocytes, Cell Line, Tumor (PMID 16820931)
- [alvocidib results in decreased phosphorylation of BIRC5 protein] which results in increased apoptotic process, in Cell Line, Tumor (PMID 12517802)
- alvocidib results in increased apoptotic process, in Umbilical Veins, Endothelium, Cell Line (PMID 9639406)
- alvocidib results in increased apoptotic process, in Lymphocytes, Tumor Cells, Cultured (PMID 15972445, 9808574)
- alvocidib results in increased apoptotic process, in Stomach, Cell Line, Tumor (PMID 14676132, 9815832)
- alvocidib results in increased apoptotic process, in Breast, Cell Line, Tumor (PMID 9815832)
- alvocidib results in increased apoptotic process, in B-Lymphocytes, Tumor Cells, Cultured (PMID 10887097)
- alvocidib results in increased apoptotic process, in Cervix Uteri, HeLa Cells (PMID 10896673)
- alvocidib results in increased apoptotic process, in Lung, Cell Line, Tumor (PMID 10537362, 10896673, 12533675)
- alvocidib results in increased apoptotic process, in Prostate, Cell Line, Tumor (PMID 10896673, 10995888, 16731754)
- alvocidib results in increased apoptotic process, in U937 Cells (PMID 11464216)
- alvocidib results in increased apoptotic process, in Cell Line, Tumor (PMID 11482875)
- alvocidib results in increased apoptotic process, in Brain, Neuroglia, Cell Line, Tumor (PMID 12589031)
- alvocidib results in increased apoptotic process, in HL-60 Cells (PMID 12589031, 9427698, 9516149)
- alvocidib results in increased apoptotic process, in B-Lymphocytes, Cell Line, Tumor (PMID 9427698, 9516149)
- alvocidib results in increased apoptotic process, in Colon, HCT116 Cells (PMID 14676132)
- alvocidib results in increased apoptotic process, in Esophagus, Cell Line, Tumor (PMID 16905211, 9829756)
- alvocidib results in increased apoptotic process, in Jurkat Cells (PMID 9427698)
- alvocidib results in increased apoptotic process, in T-Lymphocytes, Cell Line, Tumor (PMID 9427698)
- alvocidib results in increased apoptotic process, in Mouth, Keratinocytes, Cell Line, Tumor (PMID 9802881)
- alvocidib results in increased apoptotic process, in Bone Marrow, Tumor Cells, Cultured (PMID 12538483)
- alvocidib results in increased apoptotic process, in Blood, Cell Line, Tumor (PMID 12429644)
- alvocidib results in increased apoptotic process, in B-Lymphocytes, Cell Line (PMID 9516149)
- alvocidib results in increased apoptotic process, in Bone Marrow, Stromal Cells, Cells, Cultured (PMID 16731754)
- alvocidib results in increased apoptotic process, in Bone and Bones, Tumor Cells, Cultured (PMID 25944566)
- alvocidib results in increased apoptotic process, in A549 Cells (PMID 24102143)
- aspartyl-glutamyl-valyl-aspartal affects the reaction [alvocidib results in increased apoptotic process], in Cervix Uteri, HeLa Cells (PMID 10896673)
- aspartyl-glutamyl-valyl-aspartal inhibits the reaction [alvocidib results in increased apoptotic process], in Lung, Cell Line, Tumor (PMID 10896673)
- benzyloxycarbonylleucyl-leucyl-leucine aldehyde inhibits the reaction [[alvocidib co-treated with TNFSF10 protein] results in increased apoptotic process], in Breast, Cell Line, Tumor (PMID 16951203)
- benzyloxycarbonylleucyl-leucyl-leucine aldehyde inhibits the reaction [[Docetaxel promotes the reaction [alvocidib results in increased apoptotic process]] which results in decreased expression of AKT1 protein], in Prostate, Cell Line, Tumor (PMID 16731754)
- benzyloxycarbonylleucyl-leucyl-leucine aldehyde inhibits the reaction [[Docetaxel promotes the reaction [alvocidib results in increased apoptotic process]] which results in decreased expression of XIAP protein], in Prostate, Cell Line, Tumor (PMID 16731754)
- benzyloxycarbonyl-valyl-alanyl-aspartic acid inhibits the reaction [alvocidib results in increased apoptotic process], in Cervix Uteri, HeLa Cells (PMID 10896673)
- benzyloxycarbonyl-valyl-alanyl-aspartic acid inhibits the reaction [alvocidib results in increased apoptotic process], in Lung, Cell Line, Tumor (PMID 10896673)
- CDKN1A inhibits the reaction [alvocidib promotes the reaction [romidepsin results in increased apoptotic process]], in Epithelium, Cell Line, Tumor (PMID 15014036)
- Cytarabine promotes the reaction [alvocidib results in increased apoptotic process], in Bone Marrow, Tumor Cells, Cultured (PMID 12538483)
- [Docetaxel co-treated with alvocidib] results in decreased apoptotic process, in Prostate, Cell Line, Tumor (PMID 16731754)
- Docetaxel promotes the reaction [alvocidib results in increased apoptotic process], in Prostate, Cell Line, Tumor (PMID 16731754)
- [Docetaxel promotes the reaction [alvocidib results in increased apoptotic process]] which results in decreased expression of AKT1 protein, in Prostate, Cell Line, Tumor (PMID 16731754)
- [Docetaxel promotes the reaction [alvocidib results in increased apoptotic process]] which results in decreased expression of XIAP protein, in Prostate, Cell Line, Tumor (PMID 16731754)
- [Imatinib Mesylate co-treated with alvocidib] results in increased apoptotic process, in Blood, Cell Line, Tumor (PMID 12231544)
- [Imatinib Mesylate co-treated with alvocidib] results in increased apoptotic process, in K562 Cells (PMID 12231544)
- [Irinotecan co-treated with alvocidib] results in increased apoptotic process, in Colon, Cell Line, Tumor (PMID 11751522)
- (+)-JQ1 compound promotes the reaction [alvocidib results in increased apoptotic process], in Bone and Bones, Tumor Cells, Cultured (PMID 25944566)
- MCL1 inhibits the reaction [alvocidib results in increased apoptotic process], in Lung, Cell Line, Tumor (PMID 12533675)
- Phorbol 12,13-Dibutyrate inhibits the reaction [alvocidib promotes the reaction [romidepsin results in increased apoptotic process]], in Epithelium, Cell Line, Tumor (PMID 15014036)
- XIAP affects the reaction [alvocidib promotes the reaction [Docetaxel results in increased apoptotic process]], in Prostate, Cell Line, Tumor (PMID 16731754)
- alvocidib analog results in decreased canonical Wnt signaling pathway, in HEK293 Cells (PMID 31652400)
- alvocidib affects cell cycle, in Prostate, Cell Line, Tumor (PMID 16731754)
- alvocidib inhibits the reaction [PBOX-6 results in decreased cell cycle], in K562 Cells (PMID 20206141)
- alvocidib results in decreased cell cycle, in Lung, Cell Line, Tumor (PMID 10537362, 14555534)
- alvocidib results in decreased cell cycle, in Esophagus, Cell Line, Tumor (PMID 16905211, 9829756)
- alvocidib results in decreased cell cycle, in Prostate, Cell Line, Tumor (PMID 9427698)
- alvocidib results in increased cell death, in Monocytes (PMID 9808574)
- alvocidib results in increased cell death, in HL-60 Cells (PMID 11482875)
- alvocidib results in increased cell death, in Lung, Cell Line, Tumor (PMID 14555534, 24518598)
- alvocidib results in increased cell death, in Hep G2 Cells (PMID 16820931)
- alvocidib results in increased cell death, in Hepatocytes, Cell Line, Tumor (PMID 16820931)
- alvocidib results in increased cell death, in Thorax, Cell Line, Tumor (PMID 24518598)
- alvocidib results in increased cell death, in Larynx, Cell Line, Tumor (PMID 24518598)
- alvocidib results in increased cell death, in Abdomen, Cell Line, Tumor (PMID 24518598)
- alvocidib results in increased cell death, in Bone and Bones, Cell Line, Tumor (PMID 24518598)
- alvocidib inhibits the reaction [FGF2 results in increased cell population proliferation], in Aorta, Myocytes, Smooth Muscle (PMID 10441105)
- alvocidib inhibits the reaction [Thrombin results in increased cell population proliferation], in Aorta, Myocytes, Smooth Muscle (PMID 10441105)
- alvocidib results in decreased cell population proliferation, in Prostate, Cell Line, Tumor (PMID 10995888)
- alvocidib results in decreased cell population proliferation, in Brain, Neuroglia, Cell Line, Tumor (PMID 12589031)
- alvocidib results in decreased cell population proliferation, in Mouth, Keratinocytes, Cell Line, Tumor (PMID 9802881)
- alvocidib results in decreased cell population proliferation, in Bone and Bones, Tumor Cells, Cultured (PMID 25944566)
- alvocidib results in decreased cell population proliferation, in Lung, Cell Line, Tumor (PMID 24518598)
- alvocidib analog results in decreased cellular metabolic process, in Embryo, Mammalian, Neural Stem Cells, Cells, Cultured (PMID 31652400)
- alvocidib inhibits the reaction [Benzo(a)pyrene results in increased DNA catabolic process, endonucleolytic], in Lung, Epithelial Cells, Cell Line (PMID 37515497)
- alvocidib inhibits the reaction [[Benzo(a)pyrene results in increased DNA catabolic process, endonucleolytic] which results in increased expression of H2AX protein], in Lung, Epithelial Cells, Cell Line (PMID 37515497)
- alvocidib analog results in decreased neuron projection extension, in Cerebral Cortex, Neurons (PMID 31652400)
- alvocidib results in increased positive regulation of cell death, in Mammary Glands, Human, Cell Line, Tumor (PMID 25330770)
- alvocidib inhibits the reaction [[Benzo(a)pyrene affects reactive oxygen species metabolic process] which results in increased abundance of Reactive Oxygen Species], in Lung, Epithelial Cells, Cell Line, Intracellular Space (PMID 37515497)
- alvocidib affects regulation of mitochondrial membrane potential, in Lung, Cell Line, Tumor (PMID 14555534)
- [alvocidib co-treated with Bortezomib] results in decreased regulation of mitochondrial membrane potential, in Blood, Cell Line, Tumor (PMID 15039284)
- [alvocidib co-treated with Bortezomib] results in decreased regulation of mitochondrial membrane potential, in K562 Cells (PMID 15039284)
- [alvocidib co-treated with Bortezomib] results in decreased regulation of mitochondrial membrane potential, in U937 Cells (PMID 15039284)
- alvocidib results in decreased regulation of mitochondrial membrane potential, in Lung, Cell Line, Tumor (PMID 10896673)
